Pathway figure: Lung cancer and autophagy pathway
Paper: Autophagy and pulmonary disease. Shi-xia Liao, et al. Ther Adv Respir Dis. 2019 Jan-Dec;13:1753466619890538. PMC6887802, F3
Candidate Homo sapiens genes, from OCR of the figure and alias matching: MTOR, ULK1, ATG13, BECN1

Caption: Lung cancer and autophagy pathway. The blue arrows show the relationships between autophagy and occurrence/development of lung cancer. C-K activates mTOR through AMPK signal pathway, inactivation of ULKI induced by mTOR increases autophagy and participates in the growth and migration of tumor cells. EGFR-TKI involves in the development of lung cancer by inhibiting autophagy levels. The yellow arrows show that inhibiting autophagy enhances the sensitivity of lung cancer to chemotherapy drugs.AMPK, adenosine monophosphate-activated protein kinase; C-K, compound K; EGFR-TKI, epidermal growth factor receptor-tyrosine kinase inhibitor; mTOR mammalian target of rapamycin.
